# TIM22 complex
Type: complex
Organism: Homo sapiens
Identifier: SIGNOR-C424
Members: TIMM10, AGK, TRMT10B, TIMM29, TIMM22, TIMM9

Curated causal relations that act on it:
- AGK (Acylglycerol kinase, mitochondrial) is a component of TIM22 complex (complex).
  Evidence (PMID 32901109; Homo sapiens, HEK-293 cell): Cryo-EM structure of the human mitochondrial translocase TIM22 complex In humans, TIM22 is a 440-kDa complex comprising at least six components: the hypothetical channel-forming protein Tim22, three small Tim proteins (Tim9, Tim10a and Tim10b), Tim29 and acylglycerol kinase (AGK).
- TIMM10 (Mitochondrial import inner membrane translocase subunit Tim10) is a component of TIM22 complex (complex).
  Evidence (PMID 32901109; Homo sapiens, HEK-293 cell): Cryo-EM structure of the human mitochondrial translocase TIM22 complex In humans, TIM22 is a 440-kDa complex comprising at least six components: the hypothetical channel-forming protein Tim22, three small Tim proteins (Tim9, Tim10a and Tim10b), Tim29 and acylglycerol kinase (AGK).
- TIMM22 (Mitochondrial import inner membrane translocase subunit Tim22) is a component of TIM22 complex (complex).
  Evidence (PMID 32901109; Homo sapiens, HEK-293 cell): Cryo-EM structure of the human mitochondrial translocase TIM22 complex In humans, TIM22 is a 440-kDa complex comprising at least six components: the hypothetical channel-forming protein Tim22, three small Tim proteins (Tim9, Tim10a and Tim10b), Tim29 and acylglycerol kinase (AGK).
- TIMM29 (Mitochondrial import inner membrane translocase subunit Tim29) is a component of TIM22 complex (complex).
  Evidence (PMID 32901109; Homo sapiens, HEK-293 cell): Cryo-EM structure of the human mitochondrial translocase TIM22 complex In humans, TIM22 is a 440-kDa complex comprising at least six components: the hypothetical channel-forming protein Tim22, three small Tim proteins (Tim9, Tim10a and Tim10b), Tim29 and acylglycerol kinase (AGK).
- TIMM9 (Mitochondrial import inner membrane translocase subunit Tim9) is a component of TIM22 complex (complex).
  Evidence (PMID 32901109; Homo sapiens, HEK-293 cell): Cryo-EM structure of the human mitochondrial translocase TIM22 complex In humans, TIM22 is a 440-kDa complex comprising at least six components: the hypothetical channel-forming protein Tim22, three small Tim proteins (Tim9, Tim10a and Tim10b), Tim29 and acylglycerol kinase (AGK).
- TRMT10B (tRNA methyltransferase 10 homolog B) is a component of TIM22 complex (complex).
  Evidence (PMID 32901109; Homo sapiens, HEK-293 cell): Cryo-EM structure of the human mitochondrial translocase TIM22 complex In humans, TIM22 is a 440-kDa complex comprising at least six components: the hypothetical channel-forming protein Tim22, three small Tim proteins (Tim9, Tim10a and Tim10b), Tim29 and acylglycerol kinase (AGK).